Polycomb repressive complex 1, RING2-PCGF2-CBX7-PHC2 variant
Organism: Homo sapiens
Complex Portal accession: CPX-7531
Also called: RING1B-PCGF2-CBX7-PHC2 complex; cPRC1.2 complex; Canonical PRC1 complex

E3 ubiquitin-protein ligase that acts as a transcriptional repressor by mediating the monoubiquitination of Lys-119 of histone H2A, compacting chromatin, stalling RNA polymerase II and transcriptionally silencing genes. CBX7 plays a role in stem cell self-renewal.

Properties: The RING2 and PCGF component associate through extensive contacts between partially hydrophilic surfaces of their RING fingers, forming a heterodimeric RING ubiquitin ligase. The Ub-like motif in RING2 binds the CBX protein. Ub-like motifs of PCGF2/4 proteins bind PHC family members. PRC1 aggregates may form in a cooperativity-driven, hierarchical manner, for example through heterodimerization of RING1-RING2. MBT domain (IPR004092) proteins are often found associated with these complexes.

Gene Ontology: chromatin (GO:0000785); heterochromatin formation (GO:0031507); PRC1 complex (GO:0035102); negative regulation of DNA-templated transcription (GO:0045892); histone ubiquitin ligase activity (H2A-K119 specific) (GO:0140862)

Components:
1. CBX7 (Chromobox protein homolog 7, UniProt O95931)
2. PCGF2 (Polycomb group RING finger protein 2, UniProt P35227)
3. PHC2 (Polyhomeotic-like protein 2, UniProt Q8IXK0)
4. RNF2 (E3 ubiquitin-protein ligase RING2, UniProt Q99496)

EC: 2.3.2.27
PDB structures: 3GS2
Evidence: biological system reconstruction evidence based on inference from background scientific knowledge used in manual assertion (ECO:0005547)
References: PMID 20696397, PMID 33202645, PMID 34009336, PMID 34659360, PMID 34680880